# Pld4, phospholipase D family, member 4 (Mus musculus)

Lipid-related gene in the LIPID MAPS Proteome Database (LMP005757). Gene ID 104759. UniProt Q8BG07.

Synonyms: AI132321; thss
Alternate names: phospholipase D4; PLD 4; choline phosphatase 4; phosphatidylcholine-hydrolyzing phospholipase D4
Map Location: 12 F1 12
EC Number: 3.1.4.4
Catalytic Activity: A phosphatidylcholine + H(2)O = choline + a phosphatidate.
Similarity: Belongs to the phospholipase D family. {ECO:0000305}.
Similarity: Contains 2 PLD phosphodiesterase domains. {ECO:0000255 PROSITE-ProRule:PRU00153}.
Subcellular Location: Membrane {ECO:0000305}; Single-pass membrane protein {ECO:0000305}.
KEGG pathways: Ether lipid metabolism; Glycerophospholipid metabolism
Reactome pathways: Synthesis of IP3 and IP4 in the cytosol; Synthesis of PG
GO function: N-acylphosphatidylethanolamine-specific phospholipase D activity (IEA)
GO process: hematopoietic progenitor cell differentiation (IMP); lipid catabolic process (IEA); phagocytosis (IMP)
GO component: endoplasmic reticulum (IDA); endoplasmic reticulum membrane (TAS); integral component of membrane (IEA); nucleus (IDA); phagocytic vesicle (IDA); trans-Golgi network membrane (IDA)
Domains: Phospholipase D/Transphosphatidylase